dinitramine
Mus musculus, Comparative Toxicogenomics Database, MeSH C002049

Dinitramine results in increased phosphorylation of protein:
- Eif2s1, Mapk1, Mapk3, Mapk8 (PMID 33288293)

Dinitramine results in decreased phosphorylation of protein:
- Akt1, Rps6, Rps6kb1 (PMID 33288293)

Dinitramine results in decreased expression of mRNA:
- Ccnd1, Ccne1, Cdk4 (PMID 33288293)

Dinitramine results in increased expression of protein:
- Ddit3, Ern1, Hspa5 (PMID 33288293)

Effects on cell and tissue processes:
- dinitramine results in decreased cell-cell adhesion, in Leydig Cells, Cell Line, Spheroids, Cellular (PMID 33288293)
- 1,2-bis(2-aminophenoxy)ethane N,N,N',N'-tetraacetic acid acetoxymethyl ester inhibits the reaction [dinitramine results in decreased cell population proliferation], in Sertoli Cells, Cell Line (PMID 33288293)
- 2-aminoethoxydiphenyl borate inhibits the reaction [dinitramine results in decreased cell population proliferation], in Sertoli Cells, Cell Line (PMID 33288293)
- dinitramine results in decreased cell population proliferation, in Leydig Cells, Cell Line (PMID 33288293)
- dinitramine results in decreased cell population proliferation, in Sertoli Cells, Cell Line (PMID 33288293)
- 2-aminoethoxydiphenyl borate inhibits the reaction [dinitramine affects cellular calcium ion homeostasis], in Leydig Cells, Cell Line, Cytosol (PMID 33288293)
- 2-aminoethoxydiphenyl borate inhibits the reaction [dinitramine affects cellular calcium ion homeostasis], in Sertoli Cells, Cell Line, Cytosol (PMID 33288293)
- 2-aminoethoxydiphenyl borate inhibits the reaction [dinitramine affects cellular calcium ion homeostasis], in Leydig Cells, Cell Line, Mitochondria (PMID 33288293)
- 2-aminoethoxydiphenyl borate inhibits the reaction [dinitramine affects cellular calcium ion homeostasis], in Sertoli Cells, Cell Line, Mitochondria (PMID 33288293)
- dinitramine affects cellular calcium ion homeostasis, in Leydig Cells, Cell Line, Cytosol (PMID 33288293)
- dinitramine affects cellular calcium ion homeostasis, in Leydig Cells, Cell Line, Mitochondria (PMID 33288293)
- dinitramine affects cellular calcium ion homeostasis, in Sertoli Cells, Cell Line, Cytosol (PMID 33288293)
- dinitramine affects cellular calcium ion homeostasis, in Sertoli Cells, Cell Line, Mitochondria (PMID 33288293)
- dinitramine results in decreased cellular metabolic process, in Leydig Cells, Cell Line (PMID 33288293)
- dinitramine results in decreased cellular metabolic process, in Sertoli Cells, Cell Line (PMID 33288293)
- [dinitramine affects mitotic cell cycle process] which affects G0 to G1 transition, in Sertoli Cells, Cell Line (PMID 33288293)
- [dinitramine affects mitotic cell cycle process] which affects G2/M transition of mitotic cell cycle, in Sertoli Cells, Cell Line (PMID 33288293)
- dinitramine affects mitotic cell cycle, in Leydig Cells, Cell Line (PMID 33288293)
- dinitramine affects mitotic cell cycle process, in Sertoli Cells, Cell Line (PMID 33288293)
